UBE2V2: innate immunity interactions
Curated in InnateDB. Organism: Homo sapiens.

- Complex of 3 interactors (ubiquitination reaction; UBE2N as enzyme, UBE2V2 as enzyme). ubiquitinase assay, PMID 26101372
- Complex of 4 interactors (ubiquitination reaction; MALT1 as enzyme, MALT1 as enzyme target, UBE2V2 as enzyme, UBE2N as enzyme). enzymatic study, PMID 14695475
- Complex of 4 interactors (ubiquitination reaction; MALT1 as enzyme, UBE2V2 as enzyme, UBE2N as enzyme). enzymatic study, PMID 14695475
- Complex of 4 interactors (ubiquitination reaction; TRIM23 as enzyme, UBA1 as enzyme, UBE2V2 as enzyme). enzymatic study, PMID 20724660
- UBE2V2 interacts with BCL10 (physical association). pull down, T cell, T-lymphocyte cell line, PMID 14695475; coimmunoprecipitation, T cell, T-lymphocyte cell line, PMID 14695475
- UBE2V2 interacts with UBE2N (physical association). affinity chromatography technology, PMID 18678647; affinity chromatography technology, PMID 16122702; anti tag coimmunoprecipitation, epithelial cell, cervical cancer cell line, PMID 24145445; anti tag coimmunoprecipitation, epithelial cell, embryonic kidney cell line, PMID 16122702